ABHD17B (Homo sapiens): relations recorded in Comparative Toxicogenomics Database
Pathway Commons computed the links between genes from records about chemicals. Many just mean that two genes share a chemical or a treatment in the cited papers.

ABHD17B has its expression controlled by NOG [PMID 27188386].
ABHD17B is affected by 17beta-estradiol [PMID 19167446]; 2,3,7,8-tetrachlorodibenzodioxine [PMID 29704546]; CH-223191 [PMID 29704546]; FR900359 [PMID 37730182]; Lactic Acid [PMID 30851411]; aflatoxin B1 [PMID 27153756]; copper(II) sulfate [PMID 19549813]; cyclosporin A [PMID 25562108]; dorsomorphin [PMID 27188386]; doxorubicin [PMID 29803840]; formaldehyde [PMID 20655997]; methylisothiazolinone [PMID 31629900]; paracetamol [PMID 21420995, 33387578]; phenylmercury acetate [PMID 26272509, 27188386]; sunitinib [PMID 31533062]; thimerosal [PMID 27188386]; trichostatin A [PMID 24935251, 28542535]; urethane [PMID 28818685]; valproic acid [PMID 23179753, 25979313, 26272509, 27188386, 29154799].